MNXR131604: thioglucosidase

Reaction: beta-D-glucose (MNXM1364060) + H(+) (MNXM1) + allyl isothiocyanate (MNXM40861) + sulfate (MNXM58) = sinigrin (MNXM1371102) + H2O (WATER)
Mass and charge balanced.
EC numbers: 3.2.1.147 (thioglucosidase)

The same reaction in each source database:
- SABIO-RK 12927: H2O + Sinigrin = beta-D-Glucose + Sulfate + Allyl isothiocyanate
